Pathway figure: The schematic diagram of the pur pathway
Paper: Genetic Screen Reveals the Role of Purine Metabolism in Staphylococcus aureus Persistence to Rifampicin. Rebecca Yee, et al. Antibiotics (Basel). 2015 Dec;4(4):627-642. PMC4790316, Figure 5
Candidate Homo sapiens genes, from OCR of the figure and alias matching: ATIC, PURB

Caption: The schematic diagram of the pur pathway. The disruption of genes (purB, F, H, M) involved in the purine biosynthesis pathway may cause defects in downstream energy production, amino acid biosynthesis and urea cycle, which may be responsible for the defect in persistence observed in this study to rifampicin and other antibiotics and stresses.
